Organism: Homo sapiens
Source: GPCRdb, subfamily

Members (2):
NPBWR1, NPBWR2

Category: Neuropeptide W/neuropeptide B receptors